Tridecanoic acid
KEGG compound C17076

Properties:
* Formula: C13H26O2
* Exact mass: 214.1933
* Mol weight: 214.34

Classification:
* Lipids > FA  Fatty acyls > FA01 Fatty Acids and Conjugates > FA0101 Straight chain fatty acids

Cross-references:
* CAS: 638-53-9
* PubChem: 96023554
* ChEBI: 45919
* LIPIDMAPS: LMFA01010013
* KNApSAcK: C00007422
* PDB-CCD: TDA[PDBj]
* NIKKAJI: J1.715I
